Reactions and enzymes of one metabolic pathway
1. beta-sulfoquinovose = 6-deoxy-6-sulfo-D-fructose
   enzyme: sulfoquinovose isomerase (EC 5.3.1.31) [Escherichia coli K-12 yihS]
   note: natural substrates
   ids: MetaCyc RXN-15296; BRENDA BR51061,BS429403
2. 6-deoxy-6-sulfo-D-fructose + D-glyceraldehyde 3-phosphate = (2S)-3-sulfolactaldehyde + beta-D-fructofuranose 6-phosphate
   enzyme: 6-deoxy-6-sulfo-D-fructose transaldolase (EC 2.2.1.14)
   note: natural substrates
   ids: MetaCyc RXN-22106; BRENDA BR53226
3. (2S)-3-sulfolactaldehyde + NADP+ + H2O = (2S)-3-sulfolactate + NADPH + H+
   enzyme: 3-sulfolactaldehyde dehydrogenase (EC 1.2.1.97)
   note: natural substrates
   ids: MetaCyc RXN-17101; BRENDA BR51482
4. (2S)-3-sulfolactaldehyde + NAD+ + H2O = (2S)-3-sulfolactate + NADH + H+
   enzyme: 3-sulfolactaldehyde dehydrogenase (EC 1.2.1.97)
   note: natural substrates
   ids: MetaCyc RXN-17101_WOP; BRENDA BR51482_WOP
5. (2S)-3-sulfolactate = (2S)-3-sulfolactate
   enzyme: no enzyme assigned
   note: natural substrates
   ids: MetaCyc TRANS-RXN-446
Gene names in square brackets are Swiss-Prot proteins with that EC number.

Pathway: sulfoquinovose degradation III (MetaCyc pathway; reactions matched in BKMS-react)